Curated chemical-gene interactions, Comparative Toxicogenomics Database
Organism: Sus scrofa

Interactions in context:
- the compound inhibits the reaction [bisphenol A results in increased expression of ATF4 mRNA] (PMID 38845341)
- the compound inhibits the reaction [Cadmium results in increased expression of ATF4 mRNA] (PMID 37207789)
- the compound inhibits the reaction [Cadmium results in increased expression of ATF6 mRNA] (PMID 37207789)
- the compound inhibits the reaction [bisphenol A results in increased expression of BAX mRNA] (PMID 38845341)
- the compound promotes the reaction [bisphenol A results in increased expression of BCL2 mRNA] (PMID 38845341)
- the compound inhibits the reaction [bisphenol A results in increased expression of CASP3 mRNA] (PMID 38845341)
- the compound inhibits the reaction [Cadmium results in increased expression of CAT mRNA] (PMID 37207789)
- the compound inhibits the reaction [bisphenol A results in increased expression of DDIT3 mRNA] (PMID 38845341)
- the compound inhibits the reaction [Cadmium results in increased expression of DDIT3 mRNA] (PMID 37207789)
- the compound inhibits the reaction [bisphenol A results in increased expression of HSPA5 mRNA] (PMID 38845341)
- the compound inhibits the reaction [Cadmium results in increased expression of HSPA5 mRNA] (PMID 37207789)
- the compound inhibits the reaction [Cadmium results in decreased expression of PTGS1 mRNA] (PMID 37207789)
- the compound inhibits the reaction [bisphenol A results in decreased expression of PTGS2 mRNA] (PMID 38845341)
- the compound inhibits the reaction [Cadmium results in decreased expression of PTGS2 mRNA] (PMID 37207789)
- the compound inhibits the reaction [bisphenol A results in decreased expression of PTX3 mRNA] (PMID 38845341)
- the compound inhibits the reaction [Cadmium results in decreased expression of PTX3 mRNA] (PMID 37207789)
- the compound inhibits the reaction [Cadmium results in increased expression of SOD1 mRNA] (PMID 37207789)
- the compound affects the reaction [Cadmium results in increased expression of SOD2 mRNA] (PMID 37207789)
- [the compound co-treated with Cadmium] results in increased expression of TNFAIP6 mRNA (PMID 37207789)
- the compound inhibits the reaction [Cadmium results in decreased expression of TNFAIP6 mRNA] (PMID 37207789)
- the compound inhibits the reaction [Cadmium results in increased splicing of XBP1 mRNA] (PMID 37207789)

Effects on cell and tissue processes:
- the compound inhibits the reaction [[bisphenol A results in decreased embryonic cleavage] which results in decreased blastocyst development], in Embryo, Mammalian, Blastocyst (PMID 38845341)
- [the compound results in increased embryonic cleavage] which results in increased blastocyst development, in Embryo, Mammalian, Blastocyst (PMID 38845341)
- the compound inhibits the reaction [deoxynivalenol results in decreased blastocyst formation], in Blastocyst (PMID 38608924)
- the compound results in increased embryonic cleavage, in Embryo, Mammalian (PMID 38845341)
- the compound inhibits the reaction [[Cadmium affects meiotic cell cycle process involved in oocyte maturation] which results in decreased female meiosis II], in Oocytes (PMID 37207789)
- the compound inhibits the reaction [bisphenol A affects mitochondrion localization], in Oocytes, Mitochondria (PMID 38845341)
- the compound inhibits the reaction [Cadmium results in decreased ovarian cumulus expansion], in Cumulus Cells (PMID 37207789)
- the compound inhibits the reaction [deoxynivalenol results in increased positive regulation of apoptotic process], in Blastocyst (PMID 38608924)
- the compound inhibits the reaction [[bisphenol A results in increased reactive oxygen species metabolic process] which results in increased abundance of Reactive Oxygen Species], in Oocytes, Intracellular Space (PMID 38845341)
- the compound inhibits the reaction [[Cadmium affects reactive oxygen species metabolic process] which results in increased abundance of Reactive Oxygen Species], in Oocytes (PMID 37207789)
- [deoxynivalenol affects regulation of metabolic process] which results in decreased abundance of the compound, in Serum (PMID 35307453)
- the compound inhibits the reaction [Cadmium affects regulation of mitochondrial membrane potential], in Oocytes, Mitochondria (PMID 37207789)
- [deoxynivalenol affects taurine metabolic process] which affects the abundance of the compound, in Jejunum, Enterocytes, Cell Line (PMID 37257635)

Compound: ursodoxicoltaurine (MeSH C031655)
